RHEA:47628: propanoyl-CoA + glyoxylate + H2O = 3-methylmalate + CoA + H(+)

Participants:
- propanoyl-CoA [propionyl-CoA(4−)]: CHEBI:57392; formula C24H36N7O17P3S, charge -4; SMILES CCC(=O)SCCNC(=O)CCNC(=O)[C@H](O)C(C)(C)COP(=O)([O-])OP(=O)([O-])OC[C@H]1O[C@@H](n2cnc3c(N)ncnc32)[C@H](O)[C@@H]1OP(=O)([O-])[O-]
- glyoxylate: CHEBI:36655; formula C2HO3, charge -1; SMILES O=CC(=O)[O-]
- H2O [water]: CHEBI:15377; formula H2O, charge 0; SMILES O
- 3-methylmalate [3-methylmalate(2−)]: CHEBI:87810; formula C5H6O5, charge -2; SMILES CC(C(=O)[O-])C(O)C(=O)[O-]
- CoA [coenzyme A(4−)]: CHEBI:57287; formula C21H32N7O16P3S, charge -4; SMILES CC(C)(COP(=O)([O-])OP(=O)([O-])OC[C@H]1O[C@@H](n2cnc3c(N)ncnc32)[C@H](O)[C@@H]1OP(=O)([O-])[O-])[C@@H](O)C(=O)NCCC(=O)NCCS
- H(+) [hydron]: CHEBI:15378; formula H, charge 1; SMILES [H+]
Reaction SMILES (left to right): CCC(=O)SCCNC(=O)CCNC(=O)[C@H](O)C(C)(C)COP(=O)([O-])OP(=O)([O-])OC[C@H]1O[C@@H](N2C=NC3=C2N=CN=C3N)[C@H](O)[C@@H]1OP(=O)([O-])[O-].[H]C(=O)C(=O)[O-].[H]O[H]>>CC(C(=O)[O-])C(O)C(=O)[O-].CC(C)(COP(=O)([O-])OP(=O)([O-])OC[C@H]1O[C@@H](N2C=NC3=C2N=CN=C3N)[C@H](O)[C@@H]1OP(=O)([O-])[O-])[C@@H](O)C(=O)NCCC(=O)NCCS.[H+]
Status: approved, chemically balanced.

Enzymes curated in Swiss-Prot (3 proteins, 3 organisms):
- Homo sapiens (Human): CLYBL, Citramalyl-CoA lyase, mitochondrial (Q8N0X4; experimental; PMID:24334609, PMID:29056341)
- Mus musculus (Mouse): Clybl, Citramalyl-CoA lyase, mitochondrial (Q8R4N0; by similarity)
- Rattus norvegicus (Rat): Clybl, Citramalyl-CoA lyase, mitochondrial (Q5I0K3; by similarity)

Literature: PMID:24334609
